Pathway figure: Regulation of HER3 and downstream signaling
Paper: Emerging anti-cancer antibodies and combination therapies targeting HER3/ERBB3. Nadège Gaborit, et al. Hum Vaccin Immunother. 2016 Mar;12(3):576-592. PMC4964743, Figure 3
Text mining of the figure suggests these Homo sapiens genes: GRB2, NEDD4, PTEN, USP8, AR, MTOR, MIR205

Caption: Regulation of HER3 and downstream signaling. HER3/ERBB3 adopts an active conformation following binding of a ligand, called neuregulin (NRG), in between domains I and III of the extracellular domain. Since the tyrosine kinase domain is impaired, HER3/ERBB3 can undergo only weak auto-phosphorylation. In addition, HER3/ERBB3 can form heterodimers with other receptor tyrosine kinases (RTKs), leading to efficient trans-phosphorylation of the cytoplasmic domain. The main dimerization partner of HER3 is HER2/ERBB2 . Both the MAPK pathway (ERK, shown in purple) and the AKT pathway (gray) are activated when such heterodimers form. Nuclear translocation of the downstream effectors of these pathways permits transcriptional and translational regulation of genes involved in numerous cellular responses, such as cell cycle control, proliferation, survival, metabolism, apoptosis and angiogenesis. On its own, HER3 is regulated at different levels: 2 ubiquitin ligases, NEDD4 and NRDP1, have been reported to mediate its ubiquitination and proteosomal degradation. The deubiquitinating enzyme USP8, which is regulated by AKT, negatively regulates NRDP1. The activated androgen receptor (AR) also controls HER3 levels by binding to the NRDP1 promoter regions and activating NRDP1 transcription. In addition, several miRNA molecules, such as miR205, miR125a and miR125b, have been reported to control HER3/ERBB3 expression.
